A KEGG ortholog group

Reactions catalysed
  Fumiquinazoline F + 3 [Reduced NADPH---hemoprotein reductase] + 2 Oxygen <=> Fumiquinazoline F-indoline-2',3'-diol + 3 [Oxidized NADPH---hemoprotein reductase] + 2 H2O (R12418)

Pathways
  Biosynthesis of various other secondary metabolites (map00997)
  Metabolic pathways (map01100)
  Biosynthesis of secondary metabolites (map01110)

Modules
  Fumiquinazoline biosynthesis, tryptophan + alanine + anthranilate => fumiquinazoline (M00901)

Name of this ortholog: fumiquinazoline F monooxygenase
KEGG ortholog K23666
Symbol: FMQB
EC: 1.14.14.-

Cross-references
  COG: COG0654

References
  Ames BD et al. Enzymatic processing of fumiquinazoline F: a tandem oxidative-acylation strategy for the generation of multicyclic scaffolds in fungal indole alkaloid biosynthesis. Biochemistry 49:8564-76 (2010) doi:10.1021/bi1012029
  Lim FY et al. Co-ordination between BrlA regulation and secretion of the oxidoreductase FmqD directs selective accumulation of fumiquinazoline C to conidial tissues in Aspergillus fumigatus. Cell Microbiol 16:1267-83 (2014) doi:10.1111/cmi.12284
